Arginine and proline metabolism in Zea mays
Subsystem of Published model iRS1563, a genome-scale metabolic model of Zea mays. It holds 24 reactions and 52 genes.
The model file names no subsystems; reactions are grouped by the subsystem or pathway that their identifiers have in BiGG, VMH, KEGG or MetaCyc, so a group may be only a fragment of its pathway.

reaction | equation | compartment | EC | gene rule | PMID
ATP:L-glutamate 5-phosphotransferase | ATP + L-Glutamate => ADP + H+ + L-Glutamyl 5-phosphate | plastid | - | LOC100275036 [GRMZM2G134396] | -
L-Arginine amidinohydrolase | H2O + L-Arginine <=> L-Ornithine + Urea | cytoplasm | - | - | -
L-Ornithine:2-oxo-acid aminotransferase | 2-Oxoglutarate + L-Ornithine <=> L-Glutamate + L-Glutamate 5-semialdehyde | cytoplasm | - | LOC100280338 [GRMZM2G430680] or LOC103651634 [GRMZM2G021422] or LOC103627780 [GRMZM2G404762] or LOC103627780 [GRMZM2G404762] or LOC100282615 [GRMZM2G051262] or GRMZM2G068378 or LOC100282635 [GRMZM2G068710] or LOC103627780 [GRMZM2G404762] or LOC100280338 [GRMZM2G430680] or LOC103627780 [GRMZM2G404762] or LOC103627780 [GRMZM2G404762] or LOC103627568 [GRMZM2G075265] or LOC100382408 [GRMZM2G130046] or LOC100382408 [GRMZM2G130046] or LOC100192061 [GRMZM2G100652] or LOC100384825 [GRMZM2G056036] or LOC100192477 [GRMZM2G000937] or LOC100193858 [GRMZM2G048762] or LOC100278369 [GRMZM2G023884] | -
ATP:L-glutamate 5-phosphotransferase | ATP + L-Glutamate => ADP + H+ + L-Glutamyl 5-phosphate | cytoplasm | - | LOC100217270 [GRMZM2G054361] or LOC100217270 [GRMZM2G054361] or GRMZM2G040734 or LOC100217270 [GRMZM2G054361] or LOC100217270 [GRMZM2G054361] | -
L-Glutamate 5-semialdehyde:NAD+ oxidoreductase | H2O + NAD+ + L-Glutamate 5-semialdehyde <=> NADH + L-Glutamate + H+ | cytoplasm | - | LOC100279797 [GRMZM2G165815] | -
Acetyl-CoA:L-glutamate N-acetyltransferase | Acetyl-CoA + L-Glutamate => CoA + H+ + N-Acetyl-L-glutamate | cytoplasm | - | - | -
putrescine:2-oxoglutarate aminotransferase | 2-Oxoglutarate + Putrescine <=> L-Glutamate + 4-Aminobutyraldehyde | cytoplasm | - | LOC542549 [GRMZM2G057000] | -
N2-Acetyl-L-ornithine:L-glutamate N-acetyltransferase | L-Glutamate + N-Acetylornithine => L-Ornithine + N-Acetyl-L-glutamate | cytoplasm | - | LOC100382372 [GRMZM2G052630] | -
L-ornithine carboxy-lyase (putrescine-forming) | L-Ornithine <=> CO2 + Putrescine | cytoplasm | - | LOC100283069 [GRMZM2G062420] | -
Carbamoyl-phosphate:L-ornithine carbamoyltransferase | L-Ornithine + Carbamoyl phosphate <=> Orthophosphate + H+ + L-Citrulline | cytoplasm | - | LOC100281708 [GRMZM2G167156] | -
N2-Acetyl-L-ornithine:2-oxoglutarate aminotransferase | 2-Oxoglutarate + N-Acetylornithine <=> L-Glutamate + N-Acetyl-L-glutamate 5-semialdehyde | cytoplasm | - | LOC100273421 [GRMZM2G126900] or LOC100273421 [GRMZM2G126900] or LOC100273421 [GRMZM2G126900] or LOC100273421 [GRMZM2G126900] | -
L-erythro-4-Hydroxyglutamate:2-oxoglutarate aminotransferase | 2-Oxoglutarate + L-erythro-4-Hydroxyglutamate <=> L-Glutamate + D-4-Hydroxy-2-oxoglutarate | cytoplasm | - | GRMZM2G110175 or GRMZM2G110175 | -
N-Acetyl-L-glutamate-5-semialdehyde:NADP+ 5-oxidoreductase (phosphrylating) | NADP+ + Orthophosphate + N-Acetyl-L-glutamate 5-semialdehyde => NADPH + H+ + N-Acetyl-L-glutamate 5-phosphate | cytoplasm | - | LOC100282641 [GRMZM2G141510] | -
L-Glutamate-5-semialdehyde:NADP+ 5-oxidoreductase (phosphorylationg) | NADP+ + Orthophosphate + L-Glutamate 5-semialdehyde => NADPH + H+ + L-Glutamyl 5-phosphate | cytoplasm | - | - | -
L-Arginine,NADPH:oxygen oxidoreductase (N-(omega)-hydroxyarginine-forming) | NADPH + Oxygen + L-Arginine + H+ <=> H2O + NADP+ + N-(omega)-Hydroxyarginine | cytoplasm | - | LOC100191875 [GRMZM2G112728] | -
L-arginine carboxy-lyase (agmatine-forming) | L-Arginine => CO2 + Agmatine | cytoplasm | - | GRMZM2G051613 and LOC100285005 [GRMZM2G018941] and LOC103634509 [GRMZM2G006085] and GRMZM2G030510 and LOC100283003 [GRMZM2G008464] and LOC100272681 [GRMZM2G097040] and LOC100280404 [GRMZM2G126038] and LOC100191453 [GRMZM2G145854] and LOC100285721 [GRMZM2G041028] and LOC100282489 [GRMZM2G080044] and GRMZM2G172997 and LOC103629626 [GRMZM2G322328] and LOC100275557 [GRMZM2G145972] and LOC100194239 [GRMZM2G014382] and LOC100282384 [GRMZM2G040209] and LOC100280596 [GRMZM2G059556] and LOC100282004 [GRMZM2G115621] and LOC100282690 [GRMZM2G143651] and LOC100281028 [GRMZM2G396397] | -
N2-Acetyl-L-ornithine amidohydrolase | H2O + N-Acetylornithine => Acetate + L-Ornithine | cytoplasm | - | - | -
L-Proline:NAD+ 5-oxidoreductase | NAD+ + L-Proline <=> NADH + 2 H+ + (S)-1-Pyrroline-5-carboxylate | cytoplasm | - | - | -
L-Proline,2-oxoglutarate:oxygen oxidoreductase (4-hydroxylating) | 2 Oxygen + 2-Oxoglutarate + L-Proline => CO2 + Succinate + trans-4-Hydroxy-L-proline | cytoplasm | - | LOC100274311 [GRMZM2G001898] | -
Carbamoyl-phosphate:L-ornithine carbamoyltransferase | L-Ornithine + Carbamoyl phosphate <=> Orthophosphate + H+ + L-Citrulline | mitochondrion | - | GRMZM2G031117 | -
Carbamoyl-phosphate:L-ornithine carbamoyltransferase | L-Ornithine + Carbamoyl phosphate <=> Orthophosphate + H+ + L-Citrulline | plastid | - | LOC542264 [GRMZM2G079381] | -
trans-4-Hydroxy-L-proline:(acceptor) oxidoreductase | H+ + FADH2 + L-1-Pyrroline-3-hydroxy-5-carboxylate => FAD + trans-4-Hydroxy-L-proline | cytoplasm | - | LOC100272556 [GRMZM2G130375] or GRMZM2G032496 | -
L-1-Pyrroline-3-hydroxy-5-carboxylate:NAD+ oxidoreductase | 2 H2O + NAD+ + L-1-Pyrroline-3-hydroxy-5-carboxylate <=> NADH + H+ + L-erythro-4-Hydroxyglutamate | cytoplasm | - | LOC103627780 [GRMZM2G404762] | -
N4-Acetylaminobutanal:NAD+ oxidoreductase | H2O + NAD+ + N4-Acetylaminobutanal => NADH + H+ + 4-Acetamidobutanoate | cytoplasm | - | (LOC100383438 [GRMZM2G147884] and LOC103641531 [GRMZM2G359298]) or LOC100279491 [GRMZM2G042660] | -

Genes: LOC100217270, GRMZM2G040734, LOC100275036, LOC100279797, LOC100191875, GRMZM2G051613, LOC100285005, LOC103634509, GRMZM2G030510, LOC100283003, LOC100272681, LOC100280404, LOC100191453, LOC100285721, LOC100282489, GRMZM2G172997, LOC103629626, LOC100275557, LOC100194239, LOC100282384, LOC100280596, LOC100282004, LOC100282690, LOC100281028, LOC100280338, LOC103651634, LOC103627780, LOC100282615, GRMZM2G068378, LOC100282635, LOC103627568, LOC100382408, LOC100192061, LOC100384825, LOC100192477, LOC100193858, LOC100278369, LOC100283069, LOC542549, LOC100274311, LOC100281708, GRMZM2G031117, LOC542264, LOC100382372, LOC100273421, LOC100272556, GRMZM2G032496, LOC100282641, LOC100383438, LOC103641531, LOC100279491, GRMZM2G110175